# Prostaglandin reductase 2 (gene PTGR2, UniProt Q8N8N7, HMDBP08878, locus 14q24.3); also called 15-oxoprostaglandin 13-reductase, PRG-2, Zinc-binding alcohol dehydrogenase domain-containing protein 1

Organism: Homo sapiens
EC: 1.3.1.48
Location: Cytoplasm
General function: Involved in zinc ion binding
Specific function: Functions as 15-oxo-prostaglandin 13-reductase and acts on 15-keto-PGE1, 15-keto-PGE2, 15-keto-PGE1-alpha and 15-keto- PGE2-alpha with highest activity towards 15-keto-PGE2. Overexpression represses transcriptional activity of PPARG and inhibits adipocyte differentiation
Domains: ADH_zinc_N (PF00107)

## Associated metabolites
NAD; NADP; NADPH; F1alpha

## Gene Ontology
Function: ion binding; cation binding; metal ion binding; binding; catalytic activity; transition metal ion binding; zinc ion binding; oxidoreductase activity
Process: metabolic process; oxidation reduction

## References
PMID 14702039, PMID 15489334, PMID 17974005, PMID 15004468